Organism: Methanococcus maripaludis (strain C5 / ATCC BAA-1333)

Sub-pathway: L-threonine from L-aspartate
Step 4 of 5: Homoserine kinase, gene thrB (MmarC5_1378), UniProt A4FZP2, EC 2.7.1.39
  L-homoserine + ATP = O-phospho-L-homoserine + ADP + H(+) [RHEA:13985]
  Location: Cytoplasm
  Evidence for the pathway: by sequence model

Pathway: L-threonine biosynthesis (amino-acid biosynthesis) in Methanococcus maripaludis (strain C5 / ATCC BAA-1333).
